Organism: Mus musculus
Source: PhosphoSitePlus regulatory sites

Modified sites with a known effect (1):
- Y1337 phosphorylation: KVFYNNEyGEVSQPC | process: cell growth, altered | PMID 7675451

Protein: Flt4 (FMS-like tyrosine kinase 4)
Protein type: EC 2.7.10.1; KINASE; Kinase, protein; Membrane protein, integral; Protein kinase, TK; Protein kinase, tyrosine (receptor)
UniProt: P35917
